Regulated entity: GIT1
Type: protein
Organism: Homo sapiens
Identifier: Q9Y2X7
Protein name: ARF GTPase-activating protein GIT1

Curated causal relations that act on it:
1. MAT2B (Methionine adenosyltransferase 2 subunit beta) up-regulates the activity of GIT1 by binding.
  Evidence (PMID 23325601; Homo sapiens, Hep-G2 cell): We found both MAT2B variants interact with GIT1. MAT2B directly promoted binding of GIT1 and ERK2 to MEK1. MAT2B and GIT1 interact and are overexpressed in most human liver and colon cancer specimens. MAT2B and GIT1 require each other to activate MEK1/ERK and increase growth.
2. RAC1 (Ras-related C3 botulinum toxin substrate 1) up-regulates the activity of GIT1 by binding.
  Evidence (PMID 39000072; Homo sapiens): Activated RAC1 interacts with GIT1, a GAP protein of ARF6, and causes the inactivation of ARF6 [78]. As ARF6 plays a role in the promotion of the recycling of macropinosomes to the plasma membrane [78], the inactivation of ARF6 by RAC1 reduces the recycling of macropinosomes.
3. SRC (Proto-oncogene tyrosine-protein kinase Src) up-regulates the activity of GIT1 by phosphorylation at Tyr246 (PDHKNGHyIIPQMAD), Tyr284 (EELAMDVyDEVDRRE).
  Evidence (PMID 24699139; Chlorocebus aethiops, COS-7 cell): Tyrosines 246 and 293 are required to hold GIT1 in a closed conformation.Hyperphosphorylation of GIT1-N by Src and pervanadate does not affect its binding in vitro to full length GIT1 proteins. Mutations Y246E and Y293E of GIT1 enhance binding to paxillin.
4. PRKD3 (Serine/threonine-protein kinase D3) acts, with unknown effect, on GIT1 by phosphorylation at Ser46 (RSLGRHIsIVKHLRH).
  Evidence (PMID 22893698; Homo sapiens): We propose that phosphorylation of git1 on serine 46 by pkd3 represents a molecular switch by which git1 localization, paxillin trafficking, and cellular protrusive activity are regulated.